initial_model (BioModels MODEL2412180001)

Publication: doi:10.1111/bcpt.13321

Compartments: KaratzaKaralis2020 - CYP mediated losartan metabolism (size 1); central compartment (size 1); intestine (size 1); peripherial compartment (size 1); stomach (size 1)

Species
- E3174 [KaratzaKaralis2020 - CYP mediated losartan metabolism]: symbol E3174_out; initial 0
- E3174 [central compartment]: symbol E3174_cc; initial 0
- losartan [central compartment]: symbol losartan_cc; initial 0
- losartan [intestine]: symbol losartan_int; initial 0
- losartan [KaratzaKaralis2020 - CYP mediated losartan metabolism]: symbol losartan_out; initial 0
- losartan [peripherial compartment]: symbol losartan_pc; initial 0
- losartan [stomach]: symbol losartan_stm; initial 0

Reactions
1. E3174_cc -> E3174_out: E3174 [central compartment] => E3174 [KaratzaKaralis2020 - CYP mediated losartan metabolism]
   rate = k_elm * E3174_cc
2. losartan_cc -> losartan_pc: losartan [central compartment] => losartan [peripherial compartment]
   rate = k_12 * losartan_cc
3. losartan_pc -> losartan_cc: losartan [peripherial compartment] => losartan [central compartment]
   rate = k_21 * losartan_pc
4. losartan_int -> losartan_cc: losartan [intestine] => losartan [central compartment]
   rate = k_a * losartan_int
5. losartan_cc -> E3174_cc: losartan [central compartment] => E3174 [central compartment]
   rate = k_m * losartan_cc * start_CYP2C9
6. losartan_cc -> losartan_out: losartan [central compartment] => losartan [KaratzaKaralis2020 - CYP mediated losartan metabolism]
   rate = k_elp * losartan_cc
7. losartan_stm -> losartan_int: losartan [stomach] => losartan [intestine]
   rate = max(0, a * sin(2 * pi / b * time)) * losartan_stm

Rules and equations
- C_p = losartan_cc / (Vp_1 * 1000)
- C_m = E3174_cc / (Vm * 1000)
- k_12 = Q / Vp_1
- k_21 = Q / Vp_2
- k_elp = CL_p / Vp_1
- k_elm = CL_m / Vm

Parameters
CL_m = 5.5; CL_p = 184; Q = 129; T = 0.271; Vm = 9.66; Vp_1 = 43.7; Vp_2 = 1160; a = 4.56; b = 3.95; k_a = 1.93; k_m = 0.452; oral_dose = 100
start_CYP2C9 = 0

Initial assignments
- losartan_stm = oral_dose / (1000 * 461.01) * 1e+12

Events
- losartan metabolism delay: when time > T, set start_CYP2C9 = 1